# Ramosetron (INN)
KEGG drug D08466

[Properties]
Formula: C17H17N3O
Exact mass: 279.1372
Mol weight: 279.3364

[Efficacy]
Anti-emetic, Serotonin 5-HT3 receptor antagonist

[Pathways of the targets]
Serotonergic synapse (hsa04726)

[Metabolism]
Enzyme: CYP1A2, CYP2D6

[Interactions]
Drug interaction

[Class]
Gastrointestinal agent
DG01489  5-HT3-receptor antagonist
DG01762  Antiemetic
Metabolizing enzyme substrate
DG01892  CYP1A2 substrate
DG01644  CYP2D6 substrate

[Classification]
Drug groups > Gastrointestinal agent > DG01489  5-HT3-receptor antagonist > DG01239  Ramosetron
Drug groups > Gastrointestinal agent > DG01762  Antiemetic > DG01239  Ramosetron
Drug groups > Metabolizing enzyme substrate > DG01892  CYP1A2 substrate > DG01239  Ramosetron
Drug groups > Metabolizing enzyme substrate > DG01644  CYP2D6 substrate > DG01239  Ramosetron
Target-based classification of drugs > Ion channels > Ligand-gated ion channels > Serotonin > HTR3
Drug metabolizing enzymes and transporters [br08309.html] > Drug metabolizing enzymes

[Comment]
Chemical structure group: DG01239
Product (DG01239): D02016<JP>

[Cross-references]
CAS: 132036-88-5
PubChem: 96025152
LigandBox: D08466
